PCBP1: innate immunity interactions
Curated in InnateDB. Organism: Homo sapiens.

ADRB2 interacts with PCBP1 (physical association). coimmunoprecipitation, epithelial cell, embryonic kidney cell line, PMID 23798571; affinity chromatography technology, PMID 23798571
EED interacts with PCBP1 (physical association). anti bait coimmunoprecipitation, epithelial cell, prostate gland, PMID 24457600; affinity chromatography technology, PMID 24457600
MAVS interacts with PCBP1 (physical association). anti tag coimmunoprecipitation, epithelial cell, embryonic kidney cell line, PMID 22105485; anti bait coimmunoprecipitation, epithelial cell, embryonic kidney cell line, PMID 22105485
PCBP1 interacts with DDX58 (physical association). anti tag coimmunoprecipitation, epithelial cell, embryonic kidney cell line, PMID 22105485
PCBP1 interacts with GFI1 (physical association). two hybrid, PMID 19506020
PCBP1 interacts with IFIH1 (physical association). anti tag coimmunoprecipitation, epithelial cell, embryonic kidney cell line, PMID 22105485
PCBP1 interacts with YWHAE (physical association). anti tag coimmunoprecipitation, epithelial cell, embryonic kidney cell line, PMID 20462248; affinity chromatography technology, PMID 20462248